EC 3.1.1.11: pectinesterase

Reaction catalysed:
- [(1->4)-alpha-D-galacturonosyl methyl ester](n) + n H2O = [(1->4)-alpha-D-galacturonosyl](n) + n methanol + n H(+)
Other names: pectin demethoxylase; pectin methoxylase; pectin methylesterase
Class: Hydrolases (EC 3.-.-.-) > Acting on ester bonds (EC 3.1.-.-) > Carboxylic ester hydrolases (EC 3.1.1.-)
Rhea reactions: [(1->4)-alpha-D-galacturonosyl methyl ester](n) + n H2O = [(1->4)-alpha-D-galacturonosyl](n) + n methanol + n H(+) (RHEA:22380)
Pathways recorded on its proteins:
- Glycan metabolism; pectin degradation; 2-dehydro-3-deoxy-D-gluconate from pectin (104)

Swiss-Prot proteins (104 in 31 organisms):
- Actinidia deliciosa (Kiwi): P85076
- Arabidopsis thaliana (Mouse-ear cress): PME10 (O64479), PME11 (Q9SIJ9), PME12 (O48711), PME13 (Q7Y201), PME14 (Q9ZQA4), PME15 (Q9ZQA3), PME16 (Q9SKX2), PME17 (O22149), PME18 (Q1JPL7), PME19 (Q84JX1), PME1 (Q43867), PME20 (O22256), PME21 (Q8GX86), PME22 (Q9M9W7), PME23 (Q8GXA1), PME24 (Q9SG77), PME25 (Q94CB1), PME26 (Q9LUL8), PME28 (Q3E8Z8), PME29 (Q4PSN0), PME2 (Q42534), PME30 (Q3EAY9), PME31 (Q9LVQ0), PME32 (Q9LXK7), PME33 (Q9STY3), PME34 (Q9M3B0), PME35 (Q9LYT5), PME36 (Q84R10), VGDH2 (Q5MFV6), PME38 (O81320), PME39 (O81415), PME3 (O49006), PME40 (O81301), PME41 (Q8RXK7), PME42 (Q1PEC0), PME43 (O23447), PME44 (Q9SMY7), PME45 (Q9SMY6), PME46 (Q9FF78), PME47 (Q9FF77), PME48 (Q9LY19), PME49 (Q9LY18), PME4 (O80722), PME50 (Q9LY17), PME51 (Q9LXD9), PME52 (O04953), PME53 (Q8VYZ3), PME54 (Q3E989), PME55 (Q3E9D3), PME56 (Q4PT34), PME57 (Q9MAL0), PME58 (Q9FJ21), PME59 (Q9FHN5), PME5 (Q5MFV8), PME60 (Q9FHN4), PME61 (Q9FK05), QRT1 (Q9FM79), PME63 (Q9FKF3), PME64 (Q8L7Q7), PME66 (Q4PSQ5), PME67 (Q9LSP1), PME68 (Q8LPF3), PME6 (O49298), PME7 (Q9SRX4), PME8 (O23038), PPME1 (Q84WM7)
- Aspergillus aculeatus: pme1 (Q12535)
- Aspergillus fischeri (strain ATCC 1020 / DSM 3700 / CBS 544.65 / FGSC A1164 / JCM 1740 / NRRL 181 / WB 181) (Neosartorya fischeri): pmeA (A1DBT4)
- Aspergillus flavus (strain ATCC 200026 / FGSC A1120 / IAM 13836 / NRRL 3357 / JCM 12722 / SRRC 167): pmeA (B8NPS7)
- Aspergillus fumigatus (strain ATCC MYA-4609 / CBS 101355 / FGSC A1100 / Af293) (Neosartorya fumigata): pmeA (Q4WBT5)
- Aspergillus fumigatus (strain CBS 144.89 / FGSC A1163 / CEA10) (Neosartorya fumigata): pmeA (B0Y9F9)
- Aspergillus nidulans (strain FGSC A4 / ATCC 38163 / CBS 112.46 / NRRL 194 / M139) (Emericella nidulans): pmeA (Q5B7U0)
- Aspergillus niger: pme1 (P17872)
- Aspergillus niger (strain ATCC MYA-4892 / CBS 513.88 / FGSC A1513): pmeA (A2QK82)
- Aspergillus oryzae (strain ATCC 42149 / RIB 40) (Yellow koji mold): pmeA (Q2UBD9)
- Brassica campestris (Field mustard): Q42608
- Brassica napus (Rape): BP19 (P41510)
- Capsicum annuum var. annuum (Red pepper): P86075
- Capsicum chinense (Scotch bonnet) (Bonnet pepper): P86085
- Citrus sinensis (Sweet orange) (Citrus aurantium var. sinensis): PECS-1.1 (O04886), PECS-2.1 (O04887), P83948
- Daucus carota (Wild carrot): P83218
- Dickeya chrysanthemi (Pectobacterium chrysanthemi) (Erwinia chrysanthemi): pemA (P0C1A8)
- Dickeya dadantii (strain 3937) (Erwinia chrysanthemi (strain 3937)): pemA (P0C1A9), pemB (Q47474)
- Ficus pumila var. awkeotsang (Jelly fig) (Ficus awkeotsang): P83947
- Medicago sativa (Alfalfa): Q42920
- Olea europaea (Common olive): D8VPP5, B2VPR8
- Parthenium hysterophorus (Santa Maria feverfew): C0HMB4
- Pectobacterium parmentieri: pemB (P55743)
- Petunia integrifolia (Violet-flowered petunia) (Salpiglossis integrifolia): PPE1 (Q43043)
- Phaseolus vulgaris (Kidney bean) (French bean): MPE3 (Q43111)
- Prunus persica (Peach) (Amygdalus persica): Q43062
- Ralstonia nicotianae (strain ATCC BAA-1114 / GMI1000) (Ralstonia solanacearum): pme (P58601)
- Ralstonia solanacearum (Pseudomonas solanacearum): pme (P24791)
- Sitophilus oryzae (Rice weevil) (Curculio oryzae): CE8-1 (E7CIP7)
- Solanum lycopersicum (Tomato) (Lycopersicon esculentum): PME1.9 (P14280), PME2.1 (P09607), PME2.2 (Q96575), PME3 (Q96576), PMEU1 (Q43143)
